The erbB family and the IGF/IGF-1R system
Targeting Receptor Tyrosine Kinases for Chemoprevention by Green Tea Catechin, EGCG. Masahito Shimizu, et al. Int J Mol Sci. 2008 Jun;9(6):1034-1049. PMC2658783, Figure 2

Schematic representation of the erbB family and the IGF/IGF-1R system. (A) The family of erbB receptors includes four members: EGFR (erbB1), HER2 (neu/erbB2), HER3 (erbB3), and HER4 (erbB4). All members have an extracellular ligand binding region (cysteine rich domain), a single membrane-spanning region, and a cytoplasmic tyrosine-kinase-containing domain. Ligand, such as TGF-α etc, binding to erbB receptors induces the formation of receptor homo- and heterodimers and the activation of the intrinsic kinase domain, thus resulting in phosphorylation on specific tyrosine residues within the cytoplasmic tail. These phosphorylated residues serve as docking sites for a range of proteins, the recruitment of which leads to the activation of intracellular signaling pathways, including the Ras/MAPK and PI3K/Akt pathways. (B) The IGF/IGF-1R system is composed of ligands (IGF-1 and IGF-2), receptor (IGF-1R), and ligand binding proteins (IGFBPs). IGF-1 and IGF-2 are found in the circulation complexed to IGFBPs, which serve to regulate the bioavailability of these ligands in the tissues. The IGF-1R contains two α (cysteine rich domain) and two β (tyrosine kinase domain) subunits which are joined by disulfide bridges to form a heterotetrameric receptor complex. The IGF/IGF-1R interaction results in phosphorylation of tyrosine residues in the tyrosine kinase domain. After autophosphorylation, the receptor kinase phosphorylates intracellular proteins, which enable activation of the PI3K/Akt and Ras/MAPK signaling pathways. A detailed description of the downstream signaling pathway is provided in “”.

Candidate Homo sapiens genes, from OCR of the figure and alias matching: IGF1R, TGFA, IGF1, IGF2
